Peptidoglycan biosynthesis in Symbiobacterium thermophilum (strain DSM 24528 / JCM 14929 / IAM 14863 / T)

Class: Cell wall biogenesis

Member: Phospho-N-acetylmuramoyl-pentapeptide-transferase, gene mraY (STH1208), UniProt Q67Q50, EC 2.7.8.13
  UDP-N-acetyl-alpha-D-muramoyl-L-alanyl-gamma-D-glutamyl-meso-2,6-diaminopimeloyl-D-alanyl-D-alanine + di-trans,octa-cis-undecaprenyl phosphate = di-trans,octa-cis-undecaprenyl diphospho-N-acetyl-alpha-D-muramoyl-L-alanyl-D-glutamyl-meso-2,6-diaminopimeloyl-D-alanyl-D-alanine + UMP [RHEA:28386]
  Cofactors: Mg(2+)
  Location: Cell membrane; Multi-pass membrane protein
  Evidence for the pathway: by sequence model
Member: UDP-N-acetylglucosamine 1-carboxyvinyltransferase 1, gene murA1 (STH1212), UniProt Q67Q46, EC 2.5.1.7
  phosphoenolpyruvate + UDP-N-acetyl-alpha-D-glucosamine = UDP-N-acetyl-3-O-(1-carboxyvinyl)-alpha-D-glucosamine + phosphate [RHEA:18681]
  Location: Cytoplasm
  Evidence for the pathway: by sequence model
Member: UDP-N-acetylglucosamine 1-carboxyvinyltransferase 2, gene murA2 (STH2915), UniProt Q67KA0, EC 2.5.1.7
  phosphoenolpyruvate + UDP-N-acetyl-alpha-D-glucosamine = UDP-N-acetyl-3-O-(1-carboxyvinyl)-alpha-D-glucosamine + phosphate [RHEA:18681]
  Location: Cytoplasm
  Evidence for the pathway: by sequence model
Member: UDP-N-acetylglucosamine 1-carboxyvinyltransferase 3, gene murA3 (STH3304), UniProt Q67J65, EC 2.5.1.7
  phosphoenolpyruvate + UDP-N-acetyl-alpha-D-glucosamine = UDP-N-acetyl-3-O-(1-carboxyvinyl)-alpha-D-glucosamine + phosphate [RHEA:18681]
  Location: Cytoplasm
  Evidence for the pathway: by sequence model
Member: UDP-N-acetylenolpyruvoylglucosamine reductase 1, gene murB1 (STH692), UniProt Q67RL6, EC 1.3.1.98
  UDP-N-acetyl-alpha-D-muramate + NADP(+) = UDP-N-acetyl-3-O-(1-carboxyvinyl)-alpha-D-glucosamine + NADPH + H(+) [RHEA:12248]
  Cofactors: FAD
  Location: Cytoplasm
  Function: Cell wall formation.
  Evidence for the pathway: by sequence model
Member: UDP-N-acetylenolpyruvoylglucosamine reductase 2, gene murB2 (STH1211), UniProt Q67Q47, EC 1.3.1.98
  UDP-N-acetyl-alpha-D-muramate + NADP(+) = UDP-N-acetyl-3-O-(1-carboxyvinyl)-alpha-D-glucosamine + NADPH + H(+) [RHEA:12248]
  Cofactors: FAD
  Location: Cytoplasm
  Evidence for the pathway: by sequence model
Member: UDP-N-acetylmuramate--L-alanine ligase, gene murC (STH2918), UniProt Q67K97, EC 6.3.2.8
  UDP-N-acetyl-alpha-D-muramate + L-alanine + ATP = UDP-N-acetyl-alpha-D-muramoyl-L-alanine + ADP + phosphate + H(+) [RHEA:23372]
  Location: Cytoplasm
  Function: Cell wall formation.
  Evidence for the pathway: by sequence model
Member: UDP-N-acetylmuramoylalanine--D-glutamate ligase, gene murD (STH1031), UniProt Q67QM7, EC 6.3.2.9
  UDP-N-acetyl-alpha-D-muramoyl-L-alanine + D-glutamate + ATP = UDP-N-acetyl-alpha-D-muramoyl-L-alanyl-D-glutamate + ADP + phosphate + H(+) [RHEA:16429]
  Location: Cytoplasm
  Evidence for the pathway: by sequence model
Member: UDP-N-acetylglucosamine--N-acetylmuramyl-(pentapeptide) pyrophosphoryl-undecaprenol N-acetylglucosamine transferase, gene murG (STH1210), UniProt Q67Q48, EC 2.4.1.227
  di-trans,octa-cis-undecaprenyl diphospho-N-acetyl-alpha-D-muramoyl-L-alanyl-D-glutamyl-meso-2,6-diaminopimeloyl-D-alanyl-D-alanine + UDP-N-acetyl-alpha-D-glucosamine = di-trans,octa-cis-undecaprenyl diphospho-[N-acetyl-alpha-D-glucosaminyl-(1->4)]-N-acetyl-alpha-D-muramoyl-L-alanyl-D-glutamyl-meso-2,6-diaminopimeloyl-D-alanyl-D-alanine + UDP + H(+) [RHEA:31227]
  Location: Cell membrane; Peripheral membrane protein; Cytoplasmic side
  Function: Cell wall formation. Catalyzes the transfer of a GlcNAc subunit on undecaprenyl-pyrophosphoryl-MurNAc-pentapeptide (lipid intermediate I) to form undecaprenyl-pyrophosphoryl-MurNAc-(pentapeptide)GlcNAc (lipid intermediate II).
  Evidence for the pathway: by sequence model
Member: Glutamate racemase, gene murI (STH342), UniProt Q67SL6, EC 5.1.1.3
  L-glutamate = D-glutamate [RHEA:12813]
  Evidence for the pathway: by sequence model
